A drug group

## Class
- Antibacterial
- DG01581  Trimethoprim antibacterial
- DG01931  Dihydrofolate reductase inhibitor, antibacterial
- Metabolizing enzyme inhibitor
- DG01641  CYP2C8 inhibitor

The drug group described above: Trimethoprim
KEGG drug group DG00595

## Members
- D00145  Trimethoprim (JAN/USP/INN)  <US>
- D06236  Trimethoprim sulfate (USP)
- D08644  Trimethoprim lactate
- D11085  Trimethoprim hydrochloride  <US>

## Comment
- Antibacterial
- ATC code: J01EA01
